# INSL5
Organism: Homo sapiens
Identifier: Q9Y5Q6
Protein name: Insulin-like peptide INSL5

Regulation collected from pathway and interaction resources:
- AR (Androgen receptor) regulates transcription of INSL5 [HTRIdb; PMID 20610535]

Intercellular roles and location: extracellular, ligand, secreted